Pathway figure: COX-2-PGE2-EPs signaling pathway
Paper: COX-2-PGE2-EPs in gynecological cancers. Yao Ye, et al. Arch Gynecol Obstet. 2020;301(6):1365-1375. PMC7246249, Fig. 1
Possible Mus musculus genes, matched automatically to the figure's text: tp, dp, gs, Gs

Caption: COX-2-PGE2-EPs signaling pathway. Arachidonic acid is released from the membrane phospholipids by PLA2 and then is metabolized by COX-1 and COX-2 into PGH2. PGH2 is converted by specific isomerases (PGDS, PGES, PGFS and PGIS) and TXA synthase to multiple prostaglandins (PGE2, PGD2, PGF2α, PGI2) and the thromboxane A2 []. Prostaglandins act through relative receptors (EP, DP, FP, IP and TP) to mediate their effects []. The inhibitors of COX-2-PGE2-EPs signaling pathway include nonsteroidal anti-inflammatory drugs (NSAIDs), COX-2 selective inhibitors (COXIBs), PGES inhibitor, 15-hydroxyprostaglandin dehydrogenase (15-PGDH) and EP inhibitors. NSAIDs inhibit the function of both COX-1 and COX-2 while COXIBs only inhibit the function of COX-2. PGE2 is degraded by 15-PGDH into an inactive 15-keto PGE2 after binding to EP receptors []. Both PGES inhibitors and EP inhibitors are novel inhibitors that have been investigating in these years. PLA2 phospholipases A2, COX-1 cyclooxygenase-1 COX-2 cyclooxygenase-2, PGDS prostaglandin D synthase, PGES prostaglandin G synthase, PGFS prostaglandin F synthase, PGIS prostaglandin I synthase, PG prostaglandin, EP prostaglandin E receptor, DP1.2 prostaglandin D receptor 1.2, FP prostaglandin F receptor, IP prostaglandin I receptor, ATP adenosine triphosphate, cAMP cyclic adenosine monophosphate
